One subsystem of Corynebacterium tuberculostearicum strain DSM 44922 (BioModels MODEL2407310001), a genome-scale metabolic model of Corynebacterium tuberculostearicum: 12 reactions and 10 genes.
The model assigns no subsystems; reactions are grouped by the KEGG pathway of their KEGG reaction, so a group may be only a fragment of its pathway.

reaction | equation | compartment | EC | gene rule | PMID
GTP cyclohydrolase II (25drapp) | GTP + 3 H2O → 2,5-Diamino-6-(ribosylamino)-4-(3H)-pyrimidinone 5'-phosphate + Formate + 2 H+ + Diphosphate | cytosol | 3.5.4.25 | WP_179386539.1 | -
Diaminohydroxyphosphoribosylaminopryrimidine deaminase (25drapp) | 2,5-Diamino-6-(ribosylamino)-4-(3H)-pyrimidinone 5'-phosphate + H2O + H+ → 5-Amino-6-(5'-phosphoribosylamino)uracil + Ammonium | cytosol | 3.5.4.26 | WP_179386541.1 or WP_179386589.1 | -
5-amino-6-(5-phosphoribosylamino)uracil reductase | 5-Amino-6-(5'-phosphoribosylamino)uracil + H+ + NADPH → 5-Amino-6-(5'-phosphoribitylamino)uracil + NADP+ | cytosol | 1.1.1.193 | WP_179386541.1 or WP_179386589.1 | -
Pyrimidine phosphatase | 5-Amino-6-(5'-phosphoribitylamino)uracil + H2O → 4-(1-D-Ribitylamino)-5-aminouracil + Phosphate | cytosol | 3.1.3.-, 3.1.3.104 | WP_179386249.1 | -
Riboflavin synthase | 4-(1-D-Ribitylamino)-5-aminouracil + 3,4-dihydroxy-2-butanone 4-phosphate → 6,7-Dimethyl-8-(1-D-ribityl)lumazine + 2 H2O + Phosphate | cytosol | 2.5.1.78 | WP_179386538.1 | -
Riboflavin synthase | 2 6,7-Dimethyl-8-(1-D-ribityl)lumazine + H+ → 4-(1-D-Ribitylamino)-5-aminouracil + Riboflavin C17H20N4O6 | cytosol | 2.5.1.9 | WP_179386540.1 | -
Riboflavin kinase | ATP + Riboflavin C17H20N4O6 → ADP + FMN + H+ | cytosol | 2.7.1.26 | WP_179386630.1 | -
Acid phosphatase (FMN) | FMN + H2O → Phosphate + Riboflavin C17H20N4O6 | cytosol | 3.1.3.102, 3.1.3.2 | WP_179386249.1 or I6I74_RS01730 [WP_179386764_1] | -
FMN adenylyltransferase | ATP + FMN + H+ → FAD + Diphosphate | cytosol | 2.7.7.2 | WP_179386630.1 | -
FMN reductase | FMN + NADH + H+ → Reduced FMN + NAD+ | cytosol | 1.5.1.-, 1.5.1.36, 1.5.1.39, 1.5.1.41, 1.5.1.42 | WP_005324961.1 or WP_179387242.1 | -
FMN reductase | FMN + NADPH + H+ → Reduced FMN + NADP+ | cytosol | 1.5.1.-, 1.5.1.38, 1.5.1.39 | WP_179387242.1 | -
3,4-Dihydroxy-2-butanone-4-phosphate synthase | D-Ribulose 5-phosphate → 3,4-dihydroxy-2-butanone 4-phosphate + Formate + H+ | cytosol | 4.1.99.12 | WP_179386539.1 | -

Genes: WP_179386249.1, I6I74_RS01730, WP_179386541.1, WP_179386589.1, WP_179386630.1, WP_005324961.1, WP_179387242.1, WP_179386539.1, WP_179386540.1, WP_179386538.1

Subsystem: Riboflavin metabolism